Curated chemical-gene interactions, Comparative Toxicogenomics Database
Organism: Mus musculus

Interactions in context:
- TET1 protein affects the reaction [2,3,5,6-tetrachlorohydroquinone results in increased oxidation of the compound] (PMID 24214992)
- TET1 protein affects the reaction [Chloranil results in increased oxidation of the compound] (PMID 24214992)
- TET2 protein affects the reaction [2,3,5,6-tetrachlorohydroquinone results in increased oxidation of the compound] (PMID 24214992)
- TET2 protein affects the reaction [Chloranil results in increased oxidation of the compound] (PMID 24214992)

Effects on cell and tissue processes:
- [2,3',4,4',5-pentachlorobiphenyl results in decreased C-5 methylation of cytosine] which results in decreased abundance of the compound, in Oocytes (PMID 31388691)
- [Morphine results in decreased C-5 methylation of cytosine] which results in decreased abundance of the compound, in Testis (PMID 33891991)
- [Morphine results in decreased C-5 methylation of cytosine] which results in decreased abundance of the compound, in Ovary (PMID 33891991)
- [Morphine results in decreased C-5 methylation of cytosine] which results in decreased abundance of the compound, in Lung (PMID 33891991)
- [Morphine results in increased C-5 methylation of cytosine] which results in increased abundance of the compound, in Liver (PMID 33891991)
- [Morphine results in increased C-5 methylation of cytosine] which results in increased abundance of the compound, in Heart (PMID 33891991)
- [Morphine results in increased C-5 methylation of cytosine] which results in increased abundance of the compound, in Kidney (PMID 33891991)
- [bisphenol F affects cytosine metabolic process] which results in increased abundance of the compound, in Liver (PMID 38685157)
- [2,3',4,4',5-pentachlorobiphenyl affects DNA methylation on cytosine] which results in decreased abundance of the compound, in Oocytes (PMID 31388691)
- [Patulin affects DNA methylation on cytosine] which results in decreased abundance of the compound, in Kidney (PMID 38806716)

Compound: 5-Methylcytosine (MeSH D044503)
